SYCP3: pathway-derived functional interactions
Reactome functional interaction network. Organism: Homo sapiens.

SYCP3 acts on and is acted on by [catalysis, same complex, shared input] H2AX, H3-4, H4C1, RAD21, REC8, SMC1A, SMC1B, SMC3, STAG1, STAG2, STAG3, SYCP2.
SYCP3 is acted on by [catalysis, same complex, shared input] ATR, BRCA1.
SYCP3 is functionally linked, without direction, to [same complex, shared input] ACD, DIDO1, FKBP6, HSPA2, LMNA, LMNB1, POT1, SUN1, SUN2, SYCE1, SYCE2, SYCE3, SYCP1, SYNE1, SYNE2, TERF1, TERF2, TERF2IP, TEX12, TINF2, UBE2I.